Reaction: alpha,alpha-trehalose (MNXM1364185) [side 1] = alpha,alpha-trehalose (MNXM1364185) [side 2]
Mass and charge balanced. Transport between compartments.
Compounds:
- alpha,alpha-trehalose (MNXM1364185; chebi:16551), C12H22O11, charge 0, SMILES OC[C@H]1O[C@H](O[C@H]2O[C@H](CO)[C@@H](O)[C@H](O)[C@H]2O)[C@H](O)[C@@H](O)[C@@H]1O

The same reaction in each source database:
- BiGG: Trehalose [model boundary] = Trehalose [cytosol]
- BiGG: Trehalose [model boundary] = Trehalose [extracellular]
- BiGG: Trehalose [cytosol] = Trehalose [extracellular]
- BiGG: Trehalose [periplasm] = Trehalose [extracellular]
- Rhea: alpha,alpha-trehalose(in) = alpha,alpha-trehalose(out)
- ModelSEED: TRHL [inside] = TRHL [outside]
- ModelSEED: TRHL [outside] = TRHL [inside]
- VMH: Trehalose [extracellular] => Trehalose [cytosol]
- VMH: Trehalose [extracellular] => Trehalose [periplasm]

Names: Demand tre; Trehalose exchange; Transport of Trehalose, Reversible; Trehalose transport via diffusion (extracellular to periplasm); trehalose transport via diffusion (extracellular to periplasm); TREtex; trehalose transport via diffusion; RXN0-1683.ce.maizeexp.TREHALOSE_TREHALOSE

Source identifiers: BiGG DM_tre_c, BiGG EX_tre_e, BiGG TREt, BiGG TREtex, Rhea 17629, ModelSEED rxn09323, ModelSEED rxn28595, VMH TREt, VMH TREtex
MetaNetX MNXR188934
